A KEGG ortholog group

Pathways
Base excision repair (map03410)

Diseases
Gastric cancer (H00018)
Familial adenomatous polyposis (H01025)

Functional classification
KEGG Orthology (KO) > Brite Hierarchies > Protein families: genetic information processing > DNA repair and recombination proteins
Enzymes > 3. Hydrolases > 3.2  Glycosylases > 3.2.2  Hydrolysing N-glycosyl compounds > 3.2.2.31  adenine glycosylase
DNA repair and recombination proteins > Eukaryotic type > SSBR (single strand breaks repair) > BER (base exicision repair) > DNA glycosylases
DNA repair and recombination proteins > Prokaryotic type > SSBR (single strand breaks repair) > BER (base exicision repair) > DNA glycosylases

The ortholog described above: A/G-specific adenine glycosylase
KEGG ortholog K03575
Symbol: mutY
EC: 3.2.2.31

Genes in model organisms
Homo sapiens (human): MUTYH
Mus musculus (house mouse): Mutyh
Arabidopsis thaliana (thale cress): AT4G12740
Escherichia coli K-12 MG1655: mutY
Bacillus subtilis subsp. subtilis 168: yfhQ
Rattus norvegicus (rat): Mutyh
Danio rerio (zebrafish): mutyh
Schizosaccharomyces pombe (fission yeast): myh1
Oryza sativa japonica (Japanese rice): 4351781, 9269803
Mycobacterium tuberculosis H37Rv: mutY
Pseudomonas aeruginosa PAO1: mutY

Cross-references
COG: COG1194

References
Ohtsubo T et al. Identification of human MutY homolog (hMYH) as a repair enzyme for 2-hydroxyadenine in DNA and detection of multiple forms of hMYH located in nuclei and mitochondria. Nucleic Acids Res 28:1355-64 (2000) doi:10.1093/nar/28.6.1355
